ModelSEED biochemistry: compounds

N-dodecanoyl-heptadecasphing-4-enine-1,3-cyclic phosphate (cpd38472): formula C29H55NO5P, charge -1; SMILES CCCCCCCCCCCC/C=C/[C@H]1OP(=O)([O-])OC[C@@H]1NC(=O)CCCCCCCCCCC; InChIKey WCWADZSYRHRKHD-LVDQGNEYSA-M; synonyms CCPA (d17:1/12:0)(1-); N-dodecanoyl-heptadecasphing-4-enine 1,3-cyclicphosphate(1-); ceramide-1,3-cyclicphosphate (d17:1/12:0)(1-); ChEBI 143865; reaction: N-dodecanoyl-heptadecasphing-4-enine-1-phosphoethanolamine <=> Aminoethanol + N-dodecanoyl-heptadecasphing-4-enine-1,3-cyclic phosphate (rxn54899)
1-octanoyl-sn-glycero-3-phosphocholine (cpd38473): formula C16H34NO7P, charge 0; SMILES CCCCCCCC(=O)OC[C@@H](O)COP(=O)([O-])OCC[N+](C)(C)C; InChIKey ZVPMBHRQDPDKEF-OAHLLOKOSA-N; synonyms 1-octanoyl-lysophosphatidylcholine zwitterion; LPC (8:0/0:0) zwitterion; ChEBI 143866; reaction: 1-octanoyl-sn-glycero-3-phosphocholine <=> Choline + 1-octanoyl-sn-glycero-2,3-cyclic phosphate (rxn54898)
1-octanoyl-sn-glycero-2,3-cyclic phosphate (cpd38474): formula C11H20O6P, charge -1; SMILES CCCCCCCC(=O)OC[C@@H]1COP(=O)([O-])O1; InChIKey JNXSWFMVPGGUBM-SNVBAGLBSA-M; synonyms 1-8:0-CPA(1-); 1-octanoyl-sn-glycero-2,3-cyclophosphate(1-); CPA (8:0/0:0)(1-); ChEBI 143876; reaction: 1-octanoyl-sn-glycero-3-phosphocholine <=> Choline + 1-octanoyl-sn-glycero-2,3-cyclic phosphate (rxn54898)
N-acetyl-D-glutamine (cpd38476): formula C7H11N2O4, charge -1; SMILES CC(=O)N[C@H](CCC(N)=O)C(=O)[O-]; InChIKey KSMRODHGGIIXDV-RXMQYKEDSA-M; synonyms (2R)-2-acetamido-5-amino-5-oxopentanoate; ChEBI 143880; reaction: N-acetyl-L-glutamine <=> N-acetyl-D-glutamine (rxn56438)
N-(hexanoyl)-sphing-4-enine-1,3-cyclic phosphate (cpd38478): formula C24H45NO5P, charge -1; SMILES CCCCCCCCCCCCC/C=C/[C@H]1OP(=O)([O-])OC[C@@H]1NC(=O)CCCCC; InChIKey LEQIFDXNJJECKQ-QFWQFVLDSA-M; synonyms CCPA (d18:1/6:0)(1-); N-(hexanoyl)-sphing-4-enine-1,3-cyclic phosphate(1-); ceramide-1,3-cyclicphosphate (d18:1/6:0)(1-); ChEBI 143883; reaction: N-hexanoyl-sphing-4-enine-1-phosphocholine <=> Choline + N-(hexanoyl)-sphing-4-enine-1,3-cyclic phosphate (rxn54900)
N-dodecanoyl-sphing-4-enine-1,3-cyclic phosphate (cpd38479): formula C30H57NO5P, charge -1; SMILES CCCCCCCCCCCCC/C=C/[C@H]1OP(=O)([O-])OC[C@@H]1NC(=O)CCCCCCCCCCC; InChIKey QSUSTOFGUONMHK-VARSQMIESA-M; synonyms CCPA (d18:1/12:0)(1-); N-dodecanoyl-sphingosine-1,3-cyclicphosphate(1-); ceramide-1,3-cyclicphosphate (d18:1/12:0)(1-); ChEBI 143884; reaction: N-(dodecanoyl)-sphing-4-enine-1-phosphocholine <=> Choline + N-dodecanoyl-sphing-4-enine-1,3-cyclic phosphate (rxn54904)
an N-(acyl)-sphingosylphosphoethanolamine (cpd38480): formula C6H13N2O6PR2, charge 0; SMILES *C(=O)N[C@@H](COP(=O)([O-])OCC[NH3+])[C@@H](*)O; synonyms CPE zwitterion; ceramide-1-phosphoethanolamine zwitterion; ChEBI 143891; reaction: an N-(acyl)-sphingosylphosphoethanolamine <=> Aminoethanol + an N-(acyl)-sphingosyl-1,3-cyclic phosphate (rxn54906)
1-hexadecanoyl-sn-glycero-2,3-cyclic phosphate (cpd38482): formula C19H36O6P, charge -1; SMILES CCCCCCCCCCCCCCCC(=O)OC[C@@H]1COP(=O)([O-])O1; InChIKey WLYRJURLXSFXRK-GOSISDBHSA-M; synonyms 1-16:0-CPA(1-); CPA (16:0/0:0)(1-); cyclic phosphatidate(16:0/0:0)(1-); ChEBI 143893; reaction: 1-Palmitoylglycerophosphocholine <=> Choline + 1-hexadecanoyl-sn-glycero-2,3-cyclic phosphate (rxn54908)
a 5'-end triphospho-adenosine residue (cpd38493): formula C10H12N5O13P3R, charge -3; SMILES *O[C@H]1[C@@H](O)[C@H](n2cnc3c(N)ncnc32)O[C@@H]1COP(=O)([O-])OP(=O)([O-])OP(=O)([O-])O; ChEBI 143963
a 5'-end triphospho-guanosine residue (cpd38494): formula C10H12N5O14P3R, charge -3; SMILES *O[C@H]1[C@@H](O)[C@H](n2cnc3c(=O)[nH]c(N)nc32)O[C@@H]1COP(=O)([O-])OP(=O)([O-])OP(=O)([O-])O; ChEBI 143964
a 5'-end diphospho-adenosine residue (cpd38495): formula C10H12N5O10P2R, charge -2; SMILES *O[C@H]1[C@@H](O)[C@H](n2cnc3c(N)ncnc32)O[C@@H]1COP(=O)([O-])OP(=O)([O-])O; ChEBI 143969
a 5'-end diphospho-guanosine residue (cpd38496): formula C10H12N5O11P2R, charge -2; SMILES *O[C@H]1[C@@H](O)[C@H](n2cnc3c(=O)[nH]c(N)nc32)O[C@@H]1COP(=O)([O-])OP(=O)([O-])O; ChEBI 143970
a 5'-end (5'-triphospho-guanosine)-guanosine residue (cpd38497): formula C20H23N10O18P3R, charge -3; SMILES *O[C@H]1[C@@H](O)[C@H](n2cnc3c(=O)[nH]c(N)nc32)O[C@@H]1COP(=O)([O-])OP(=O)([O-])OP(=O)([O-])OC[C@H]1O[C@@H](n2cnc3c(=O)[nH]c(N)nc32)[C@H](O)[C@@H]1O; ChEBI 143971
a 5'-end (5'-triphospho-guanosine)-adenosine residue (cpd38498): formula C20H23N10O17P3R, charge -3; SMILES *O[C@H]1[C@@H](O)[C@H](n2cnc3c(N)ncnc32)O[C@@H]1COP(=O)([O-])OP(=O)([O-])OP(=O)([O-])OC[C@H]1O[C@@H](n2cnc3c(=O)[nH]c(N)nc32)[C@H](O)[C@@H]1O; ChEBI 143973
a 5'-end (N(7)-methyl 5'-triphospho-guanosine)-adenosine residue (cpd38499): formula C21H26N10O17P3R, charge -2; SMILES *O[C@H]1[C@@H](O)[C@H](n2cnc3c(N)ncnc32)O[C@@H]1COP(=O)([O-])OP(=O)([O-])OP(=O)([O-])OC[C@H]1O[C@@H](n2c[n+](C)c3c(=O)[nH]c(N)nc32)[C@H](O)[C@@H]1O; ChEBI 143974
a 5'-end (N(7)-methyl 5'-triphospho-guanosine)-guanosine residue (cpd38500): formula C21H26N10O18P3R, charge -2; SMILES *O[C@H]1[C@@H](O)[C@H](n2cnc3c(=O)[nH]c(N)nc32)O[C@@H]1COP(=O)([O-])OP(=O)([O-])OP(=O)([O-])OC[C@H]1O[C@@H](n2c[n+](C)c3c(=O)[nH]c(N)nc32)[C@H](O)[C@@H]1O; ChEBI 143975
a 5'-end (N(7)-methyl 5'-triphospho-guanosine)-(2'-O-methyl-adenosine) residue (cpd38501): formula C22H28N10O17P3R, charge -2; SMILES *O[C@H]1[C@@H](OC)[C@H](n2cnc3c(N)ncnc32)O[C@@H]1COP(=O)([O-])OP(=O)([O-])OP(=O)([O-])OC[C@H]1O[C@@H](n2c[n+](C)c3c(=O)[nH]c(N)nc32)[C@H](O)[C@@H]1O; ChEBI 143976
a 5'-end (N(7)-methyl 5'-triphospho-guanosine)-(2'-O-methyl-guanosine) residue (cpd38502): formula C22H28N10O18P3R, charge -2; SMILES *O[C@H]1[C@@H](OC)[C@H](n2cnc3c(=O)[nH]c(N)nc32)O[C@@H]1COP(=O)([O-])OP(=O)([O-])OP(=O)([O-])OC[C@H]1O[C@@H](n2c[n+](C)c3c(=O)[nH]c(N)nc32)[C@H](O)[C@@H]1O; ChEBI 143977
a 5'-end phospho-adenosine residue (cpd38503): formula C10H11N5O7PR, charge -2; SMILES *O[C@H]1[C@@H](O)[C@H](n2cnc3c(N)ncnc32)O[C@@H]1COP(=O)([O-])[O-]; ChEBI 143978
a 5'-end phospho-guanosine residue (cpd38504): formula C10H11N5O8PR, charge -2; SMILES *O[C@H]1[C@@H](O)[C@H](n2cnc3c(=O)[nH]c(N)nc32)O[C@@H]1COP(=O)([O-])[O-]; ChEBI 143979
a 5'-phospho-(purine-ribonucleoside) residue (cpd38505): formula C5H7O7PR2, charge -2; SMILES *O[C@H]1[C@@H](O)[C@H](*)O[C@@H]1COP(=O)([O-])[O-]; ChEBI 144019
a 5'-end (N(7)-methyl 5'-triphospho-guanosine)-adenosine-ribonucleotide residue (cpd38506): formula C26H33N10O23P4R2, charge -3; SMILES *O[C@H]1[C@@H](O)[C@H](*)O[C@@H]1COP(=O)([O-])O[C@H]1[C@@H](O)[C@H](n2cnc3c(N)ncnc32)O[C@@H]1COP(=O)([O-])OP(=O)([O-])OP(=O)([O-])OC[C@H]1O[C@@H](n2c[n+](C)c3c(=O)[nH]c(N)nc32)[C@H](O)[C@@H]1O; ChEBI 144021
a 5'-end (N(7)-methyl 5'-triphospho-guanosine)-guanosine-ribonucleotide residue (cpd38507): formula C26H33N10O24P4R2, charge -3; SMILES *O[C@H]1[C@@H](O)[C@H](*)O[C@@H]1COP(=O)([O-])O[C@H]1[C@@H](O)[C@H](n2cnc3c(=O)[nH]c(N)nc32)O[C@@H]1COP(=O)([O-])OP(=O)([O-])OP(=O)([O-])OC[C@H]1O[C@@H](n2c[n+](C)c3c(=O)[nH]c(N)nc32)[C@H](O)[C@@H]1O; ChEBI 144022
(N(7)-methyl 5'-triphospho-guanosine)-adenosine (cpd38508): formula C21H27N10O17P3, charge -2; SMILES C[n+]1cn([C@@H]2O[C@H](COP(=O)([O-])OP(=O)([O-])OP(=O)([O-])OC[C@H]3O[C@@H](n4cnc5c(N)ncnc54)[C@H](O)[C@@H]3O)[C@@H](O)[C@H]2O)c2nc(N)[nH]c(=O)c21; InChIKey QQOHNVHGNZYSBP-XPWFQUROSA-L; ChEBI 144023; reaction: H2O + a 5'-end (N(7)-methyl 5'-triphosphoguanosine)-adenosine-phospho-ribonucleoside in mRNA <=> H+ + (N(7)-methyl 5'-triphospho-guanosine)-adenosine + a 5'-end phospho-ribonucleoside in mRNA (rxn54952)
(N(7)-methyl 5'-triphospho-guanosine)-guanosine (cpd38509): formula C21H27N10O18P3, charge -2; SMILES C[n+]1cn([C@@H]2O[C@H](COP(=O)([O-])OP(=O)([O-])OP(=O)([O-])OC[C@H]3O[C@@H](n4cnc5c(=O)[nH]c(N)nc54)[C@H](O)[C@@H]3O)[C@@H](O)[C@H]2O)c2nc(N)[nH]c(=O)c21; InChIKey FHHZHGZBHYYWTG-INFSMZHSSA-L; ChEBI 144024; reaction: H2O + a 5'-end (N(7)-methyl 5'-triphosphoguanosine)-guanosine-phospho-ribonucleoside in mRNA <=> H+ + (N(7)-methyl 5'-triphospho-guanosine)-guanosine + a 5'-end phospho-ribonucleoside in mRNA (rxn54953)
a 5'-end NAD(+)-phospho-ribonucleoside residue (cpd38510): formula C26H32N7O20P3R2, charge -2; SMILES *O[C@H]1[C@@H](O)[C@H](*)O[C@@H]1COP(=O)([O-])O[C@H]1[C@@H](O)[C@H](n2cnc3c(N)ncnc32)O[C@@H]1COP(=O)([O-])OP(=O)([O-])OC[C@H]1O[C@@H]([n+]2cccc(C(N)=O)c2)[C@H](O)[C@@H]1O; ChEBI 144029
13-hydroperoxy-(9Z,11E,15Z)-octadecatrienoate (cpd38511): formula C18H29O4, charge -1; SMILES CC/C=C\CC(/C=C/C=C\CCCCCCCC(=O)[O-])OO; InChIKey UYQGVDXDXBAABN-JDTPQGGVSA-M; synonyms (9Z,11E,15Z)-13-hydroperoxyoctadeca-9,11,15-trienoate; ChEBI 144034; reaction: O2 + Linolenate => 13-hydroperoxy-(9Z,11E,15Z)-octadecatrienoate (rxn54956)
17-hydroxy-(9Z,12Z)-octadecadienoate (cpd38512): formula C18H31O3, charge -1; SMILES CC(O)CCC/C=C\C/C=C\CCCCCCCC(=O)[O-]; InChIKey PLKBLKWFUGXKDQ-YXRHTCTQSA-M; synonyms (9Z,12Z)-17-hydroxyoctadeca-9,12-dienoate; 17-hydroxylinoleate; ChEBI 144041; reaction: O2 + Linoleate + reduced [NADPH--hemoprotein reductase] <=> H2O + H+ + 17-hydroxy-(9Z,12Z)-octadecadienoate + oxidized [NADPH--hemoprotein reductase] (rxn54963)
an (omega-1)-hydroxy-long-chain fatty acid (cpd38513): formula C3H6O3R, charge 0; SMILES CC(O)*C(=O)O; synonyms (omega-1)-hydroxy-long-chain fatty acid anions; an (omega-1)-hydroxy long-chain fatty acid; an (omega-1)-hydroxy medium-chain fatty acid; long-chain (omega-1)-hydroxy fatty acid anion; long-chain (omega-1)-hydroxy fatty acid anions; MetaCyc Omega-1-Hydroxy-Fatty-Acids, Omega-1-Hydroxy-Long-Chain-Fatty-Acids, Omega-1-Hydroxy-Medium-Chain-Fatty-Acids; ChEBI 144045; reaction: O2 + an (omega-1)-ethyl fatty acid + reduced [NADPH--hemoprotein reductase] <=> H2O + H+ + an (omega-1)-hydroxy-long-chain fatty acid + oxidized [NADPH--hemoprotein reductase] (rxn54964)
(9Z)-16-hydroxyhexadec-9-enoate (cpd38514): formula C16H29O3, charge -1; SMILES O=C([O-])CCCCCCC/C=C\CCCCCCO; InChIKey RPQJFAIEPUKQHK-IWQZZHSRSA-M; synonyms 16-hydroxypalmitoleate; ChEBI 144048; reaction: O2 + Palmitoleic acid + reduced [NADPH--hemoprotein reductase] <=> H2O + H+ + (9Z)-16-hydroxyhexadec-9-enoate + oxidized [NADPH--hemoprotein reductase] (rxn54965)
5'-end phospho-adenosine-phospho-ribonucleoside residue (cpd38515): formula C15H18N5O13P2R2, charge -3; SMILES *O[C@H]1[C@@H](O)[C@H](*)O[C@@H]1COP(=O)([O-])O[C@H]1[C@@H](O)[C@H](n2cnc3c(N)ncnc32)O[C@@H]1COP(=O)([O-])[O-]; ChEBI 144051
(9Z)-17-hydroxyoctadec-9-enoate 17-O-sophoroside (cpd38517): formula C30H53O13, charge -1; SMILES CC(CCCCCC/C=C\CCCCCCCC(=O)[O-])O[C@@H]1O[C@H](CO)[C@@H](O)[C@H](O)[C@H]1O[C@@H]1O[C@H](CO)[C@@H](O)[C@H](O)[C@H]1O; InChIKey MRMIIYJPIRIFCV-QNFSESTQSA-M; synonyms (9Z)-17-hydroxyoctadec-9-enoate 17-O-beta-D-glucosyl-(1->2)-beta-D-glucoside; 17-[(2-O-beta-D-glucopyranosyl-beta-D-glucopyranosyl)oxy]octadec-9-enoate; 17-hydroxyoleate 17-O-beta-D-glucosyl-(1->2)-beta-D-glucoside; 17-hydroxyoleate 17-O-sophoroside; ChEBI 144058; reaction: UDP-glucose + (9Z)-17-hydroxyoctadec-9-enoate 17-O-beta-D-glucoside <=> UDP + H+ + (9Z)-17-hydroxyoctadec-9-enoate 17-O-sophoroside (rxn54968)
(9Z)-18-hydroxyoctadec-9-enoate 18-O-beta-D-glucoside (cpd38518): formula C24H43O8, charge -1; SMILES O=C([O-])CCCCCCC/C=C\CCCCCCCCO[C@@H]1O[C@H](CO)[C@@H](O)[C@H](O)[C@H]1O; InChIKey IWRYUGLEERCEKN-SBUXAMOSSA-M; synonyms (9Z)-18-(beta-D-glucopyranosyloxy)octadec-9-enoate; 18-hydroxyoleate 18-O-beta-D-glucoside; ChEBI 144061; reaction: UDP-glucose + 18-Hydroxyoleate <=> UDP + H+ + (9Z)-18-hydroxyoctadec-9-enoate 18-O-beta-D-glucoside (rxn54967)
12-oxododecanoate (cpd38519): formula C12H21O3, charge -1; SMILES O=CCCCCCCCCCCC(=O)[O-]; InChIKey KGEACANGAYABKT-UHFFFAOYSA-M; synonyms 11-formylundecanoate; 12-oxododecanoic acid(1-); 12-oxolaurate; ChEBI 144067; reaction: NAD + 12-Hydroxydodecanoic acid <=> NADH + H+ + 12-oxododecanoate (rxn54970)
S-(2,3-dicarboxypropyl)-L-cysteine residue (cpd38520): formula C8H10NO5R2S, charge -1; SMILES *[NH2+][C@@H](CSCC(CC(=O)[O-])C(=O)[O-])C(*)=O; ChEBI 144095